Reaction: D-alanine (MNXM1105731) [side 1] + Na(+) (MNXM27) [side 1] = D-alanine (MNXM1105731) [side 2] + Na(+) (MNXM27) [side 2]
Mass and charge balanced. Transport between compartments.
Compounds:
- D-alanine (MNXM1105731; chebi:57416), C3H7NO2, charge 0, SMILES C[C@@H]([NH3+])C(=O)[O-]
- Na(+) (MNXM27; chebi:29101), Na, charge 1, SMILES [Na+]

The same reaction in each source database:
- Rhea: D-alanine(in) + Na(+)(in) = D-alanine(out) + Na(+)(out)
- ModelSEED: D-Alanine [outside] + Na+ [outside] = D-Alanine [inside] + Na+ [inside]

Names: D-Alanine-Sodium symp or ter; ALA_Dt4; D-Alanine-Sodium symporter

Source identifiers: Rhea 71447, ModelSEED rxn13660
MetaNetX MNXR137617
